PLA2G5 (Homo sapiens): relations recorded in Recon X
Pathway Commons derived these pairs by rule from the database's reactions. Any PMIDs belong to those reactions, and may not test the pair.

PLA2G5 catalyses a step that follows the step catalysed by ABCB4 [PMID 7912658, 8300559, 9188469, 9272153, 9886417, 10455175 and 4 more].
PLA2G5 catalyses a step that precedes the step catalysed by SLC27A4 [PMID 9, 2009, 8300559, 9188469, 9272153, 9886417 and 7 more].
PLA2G5 controls consumption of 1,2-diacyl-sn-glycero-3-phosphocholine(1+) [PMID 8300559, 9188469, 9272153, 9886417, 10455175, 10681567 and 2 more].
PLA2G5 controls production of lysophosphatidylcholine [PMID 8300559, 9188469, 9272153, 9886417, 10455175, 10681567 and 2 more].